Caption: Molecular mechanism of BBPs on epilepsy. BBPs: protein extracts in Bombyx batryticatus.
Paper: The Effect of Protein-Rich Extract from Bombyx Batryticatus against Glutamate-Damaged PC12 Cells Via Regulating γ-Aminobutyric Acid Signaling Pathway. Li-Ying He, et al. Molecules. 2020 Feb;25(3):553. PMC7037904, Figure 6
Pathway figure: Molecular mechanism of BBPs on epilepsy
